# Isoprenaline Metabolic pathway (PW125903)

Organism: Homo sapiens
Category: Metabolic

## Summary
Isoprenaline is predominantly metabolized to glucuronide conjugates. Isoprenaline can also be O-methylated by catechol O-methyltransferase to the metabolite 3-O-methylisoprenaline, which can also be further glucuronidated. (DrugBank)

## Proteins
Solute carrier family 22 member 1 (SLC22A1, O15245); Multidrug resistance-associated protein 4 (ABCC4, O15439); Catechol O-methyltransferase (COMT, P21964)

## Compounds and other labels in the diagram
Magnesium

## References
PMID 29126136